Cobalamin regulon
Cyanothece sp. PCC 7425, RegPrecise 3

Biological process: Cobalamin biosynthesis
Effector: Adenosylcobalamin
Regulator family: RF00174
Regulog: Cobalamin - Cyanobacteria
Regulator type: RNA regulatory element
Size: 2 genes in 2 operons
Method: comparative genomics reconstruction; positions are relative to the first gene's start codon

Regulated operons:
Operon cbiX
  Element: TAAGATAACCACGTA... at -201 (score 25.6)
  cbiX (Cyan7425_1197): Sirohydrochlorin cobaltochelatase (EC 4.99.1.3)
Operon hupE
  Element: TTGAACAATGTGTCA... at -183 (score 40.9)
  hupE (Cyan7425_5052): HupE-UreJ family cobalt transporter
